# hsa-miR-26a-1-3p

Organism: Homo sapiens
Source: DIANA-TarBase

Experimentally supported targets (63):
- DNAJC14 (DnaJ heat shock protein family (Hsp40) member C14)
- YIPF6 (Yip1 domain family member 6)
- ATP6V1B2 (ATPase H+ transporting V1 subunit B2)
- DDR2 (discoidin domain receptor tyrosine kinase 2)
- EDEM3 (ER degradation enhancing alpha-mannosidase like protein 3)
- ZNF362 (zinc finger protein 362)
- MTHFS (methenyltetrahydrofolate synthetase)
- PLPPR4 (phospholipid phosphatase related 4)
- ROR1 (ROR family WNT receptor 1)
- NUFIP2 (nuclear FMR1 interacting protein 2)
- MORF4L2 (mortality factor 4 like 2)
- PIK3C3 (phosphatidylinositol 3-kinase catalytic subunit type 3)
- TMEM179B (transmembrane protein 179B)
- KDM5B (lysine demethylase 5B)
- CLDN12 (claudin 12)
- RBMS1 (RNA binding motif single stranded interacting protein 1)
- ZC3H7B (zinc finger CCCH-type containing 7B)
- ZFP36 (ZFP36 zinc finger CCCH-type)
- GMPS (guanosine monophosphate synthase)
- CDC27 (cell division cycle 27)
- KBTBD8 (kelch repeat and BTB domain containing 8)
- SATB2 (SATB homeobox 2)
- PRRX1 (paired related homeobox 1)
- RPRD1A (regulation of nuclear pre-mRNA domain containing 1A)
- GBE1 (1,4-alpha-glucan branching enzyme 1)
- HEG1 (heart development protein with EGF like domains 1)
- SMC4 (structural maintenance of chromosomes 4)
- MSL2 (MSL complex subunit 2)
- RNF19A (ring finger protein 19A, RBR E3 ubiquitin protein ligase)
- CYBRD1 (cytochrome b reductase 1)
- RHOBTB3 (Rho related BTB domain containing 3)
- CCND1 (cyclin D1)
- MTF2 (metal response element binding transcription factor 2)
- PLEKHB2 (pleckstrin homology domain containing B2)
- PRNP (prion protein (Kanno blood group))
- MALSU1 (mitochondrial assembly of ribosomal large subunit 1)
- NSMAF (neutral sphingomyelinase activation associated factor)
- NARF (nuclear prelamin A recognition factor)
- EEF1A1 (eukaryotic translation elongation factor 1 alpha 1)
- ZKSCAN2 (zinc finger with KRAB and SCAN domains 2)
- ACTR2 (actin related protein 2)
- KIF21A (kinesin family member 21A)
- ZNF292 (zinc finger protein 292)
- AK4 (adenylate kinase 4)
- TNRC6B (trinucleotide repeat containing adaptor 6B)
- PKN2 (protein kinase N2)
- CUL4B (cullin 4B)
- UBA5 (ubiquitin like modifier activating enzyme 5)
- VEZF1 (vascular endothelial zinc finger 1)
- MRPL33 (mitochondrial ribosomal protein L33)
- EXTL2 (exostosin like glycosyltransferase 2)
- TBC1D9 (TBC1 domain family member 9)
- ATXN7L3B (ataxin 7 like 3B)
- CDCP1 (CUB domain containing protein 1)
- CEP192 (centrosomal protein 192)
- RAPGEF5 (Rap guanine nucleotide exchange factor 5)
- TNFRSF11B (TNF receptor superfamily member 11b)
- NR1D2 (nuclear receptor subfamily 1 group D member 2)
- GOLIM4 (golgi integral membrane protein 4)
- KCNG3 (potassium voltage-gated channel modifier subfamily G member 3)
- USP11 (ubiquitin specific peptidase 11)
- CAMLG (calcium modulating ligand)
- CLIC4 (CLIC family member 4)
